One subsystem of Irani2015 - Genome-scale metabolic model of P.pastoris N-glycosylation (BioModels BIOMD0000001096), a genome-scale metabolic model of Komagataella pastoris: 4 reactions.

- Biomass [cytosol] → Biomass [extracellular]. Growth, no gene assigned.
- Nitrate_HNO3 [extracellular] → Nitrate_HNO3 [cytosol]. Nitrate permease, no gene assigned.
- (R)-Lactate_C3H6O3 [extracellular] → (R)-Lactate_C3H6O3 [cytosol]. (R)-Lactate permease, no gene assigned.
- Citrate_C6H8O7 [cytosol] ⇌ Citrate_C6H8O7 [extracellular]. Citrate transport extracellular, no gene assigned.

Subsystem: Transport plasma membrane